Pathway figure: Damage-associated molecular pattern signaling mechanisms
Paper: Bioenergetic Dysfunction and Inflammation in Alzheimer’s Disease: A Possible Connection. Heather M. Wilkins, et al. Front Aging Neurosci. 2014;6:311. PMC4226164, F1
Possible Homo sapiens genes, matched automatically to the figure's text: NLRP3, MYD88, CDC42, IL1B, C2
Possible Mus musculus genes, matched automatically to the figure's text: Nlrp3, Myd88, Cdc42, ras, Rig1, C2

Caption: Damage-associated molecular pattern signaling mechanisms. Mitochondrial components can induce a DAMP response through the activation of TLR, FPR, RAGE, P2X7, and/or the NALP3 inflammasome. FPR is a GCPR. FPR signaling is mediated through PLC, PIP2, IP3, and DAG. Downstream activation of PKC leads to signaling through MAPK, PI3K, and activation of NFκB and NAPDH oxidase. TLR receptors dimerize with Myd88 and can activate NFκB through RIP1 kinase, MAPK, or PI3K pathways. The TLR pathway also activates NADPH oxidase. RAGE receptor signaling activates PKC and CdC42/Rac (or Ras). Downstream PI3K, MAPK or JNK, and Erk1/2 are activated. This leads to NFκB activation (in addition to SP1 and AP1). P2X7 activation leads to NRLP3 inflammasome signaling. NLRP3 (or IL-1R) activation mediates inflammasome signaling through NLRP3, ACS, and caspase-1 (or RIG-1). Pro-IL-1 is cleaved into IL-1β and IL-1α. NFκB activation initiates transcription of Pro-IL-1, IL-10, IL-18, IL-6, TNFα, along with many other cytokine and chemotactic factors.
